Pathway figure: IGF-PI3K-AKT-FOXO pathway of insulin signaling
Paper: Dietary Stress From Plant Secondary Metabolites Contributes to Grasshopper (Oedaleus asiaticus) Migration or Plague by Regulating Insect Insulin-Like Signaling Pathway. Shuang Li, et al. Front Physiol. 2019;10:531. PMC6509742, F1

Caption: IGF-PI3K-AKT-FOXO pathway of insulin signaling. The insulin-like signaling system includes different well-defined ligands, such as insulin-like growth factor (IGF), which regulate the activity of the homologous insulin receptor INSR. Insulin receptor substrate (IRS) proteins act as messenger molecule-activated receptors to signaling, and which is an important step in insulin’s action. Phosphoinositide 3-kinase (PI3K), 3-phosphoinositide-dependent protein kinase (PDK), and protein kinase B (AKT), three major nodes downstream of IRS, and have been implicated in many of the metabolic actions of insulin. The forkhead transcription factor (FOXO) regulates transcription of genes involved in stress resistance, xenobiotic detoxification and DNA repair. FOXO is negatively regulated by insulin-like signaling when the PI3K → AKT cascade stimulates phosphorylation of FOXO and promotes its secretion from the nucleus and inactivation in the cytosol.
